One subsystem of OptFlux repository model iFap484, a genome-scale metabolic model of Faecalibacterium prausnitzii: 1 reaction.

Boundary reactions, boundary, leaves the system: D-Glucose_C6H12O6.

Subsystem: Glucose Exchange